Curated chemical-gene interactions, Comparative Toxicogenomics Database
Organism: Homo sapiens

The compound results in increased expression of mRNA:
- CCL2, CD36, CXCL8, ITGB1, MMP9, PTGES, TLR4 (PMID 24802026)
- ABCA1 (PMID 15148325)

The compound results in increased expression of protein:
- ABCA1, ABCG1 (PMID 19126211)
- PTGS2 (PMID 24802026)

The compound results in increased metabolism of protein:
- APP (PMID 19126211)

The compound results in decreased activity of protein:
- HMGCR (PMID 7751816)

Interactions in context:
- the compound affects the metabolism of and results in increased activity of APP protein (PMID 17532301)
- the compound results in decreased metabolism of and results in decreased secretion of APP protein (PMID 15148325)
- [the compound co-treated with 27-hydroxycholesterol co-treated with cholest-5-en-3 beta,7 alpha-diol] results in increased expression of CCL2 mRNA (PMID 24802026)
- Quercetin analog inhibits the reaction [[the compound co-treated with 27-hydroxycholesterol co-treated with cholest-5-en-3 beta,7 alpha-diol] results in increased expression of CCL2 mRNA] (PMID 24802026)
- Quercetin analog inhibits the reaction [the compound results in increased expression of CCL2 mRNA] (PMID 24802026)
- [the compound co-treated with 27-hydroxycholesterol co-treated with cholest-5-en-3 beta,7 alpha-diol] results in increased expression of CD36 mRNA (PMID 24802026)
- Quercetin analog inhibits the reaction [[the compound co-treated with 27-hydroxycholesterol co-treated with cholest-5-en-3 beta,7 alpha-diol] results in increased expression of CD36 mRNA] (PMID 24802026)
- Quercetin analog inhibits the reaction [the compound results in increased expression of CD36 mRNA] (PMID 24802026)
- Quercetin inhibits the reaction [[the compound co-treated with 27-hydroxycholesterol co-treated with cholest-5-en-3 beta,7 alpha-diol] results in increased expression of CD36 mRNA] (PMID 24802026)
- [the compound co-treated with 27-hydroxycholesterol co-treated with cholest-5-en-3 beta,7 alpha-diol] results in increased expression of CXCL8 mRNA (PMID 24802026)
- Quercetin analog inhibits the reaction [[the compound co-treated with 27-hydroxycholesterol co-treated with cholest-5-en-3 beta,7 alpha-diol] results in increased expression of CXCL8 mRNA] (PMID 24802026)
- Quercetin analog inhibits the reaction [the compound results in increased expression of CXCL8 mRNA] (PMID 24802026)
- CYP27A1 protein results in decreased abundance of the compound (PMID 12119285)
- [the compound co-treated with NR1H3 protein] results in increased expression of CYP3A4 mRNA (PMID 23732298)
- CYP46A1 gene SNP affects the abundance of the compound (PMID 19286353)
- CYP46A1 protein results in increased chemical synthesis of the compound (PMID 14640697)
- CYP46A1 protein results in increased metabolism of the compound (PMID 14640697)
- CYP7A1 protein results in increased metabolism of the compound (PMID 11013305)
- the compound binds to and results in decreased activity of ESR1 protein (PMID 17873880)
- the compound inhibits the reaction [Estradiol results in increased activity of ESR1 protein] (PMID 17873880)
- the compound binds to and results in decreased activity of ESR2 protein (PMID 17873880)
- the compound inhibits the reaction [Estradiol results in increased activity of ESR2 protein] (PMID 17873880)
- [the compound co-treated with 27-hydroxycholesterol co-treated with cholest-5-en-3 beta,7 alpha-diol] results in increased expression of ITGB1 mRNA (PMID 24802026)
- Quercetin analog inhibits the reaction [[the compound co-treated with 27-hydroxycholesterol co-treated with cholest-5-en-3 beta,7 alpha-diol] results in increased expression of ITGB1 mRNA] (PMID 24802026)
- Quercetin analog inhibits the reaction [the compound results in increased expression of ITGB1 mRNA] (PMID 24802026)
- Quercetin inhibits the reaction [[the compound co-treated with 27-hydroxycholesterol co-treated with cholest-5-en-3 beta,7 alpha-diol] results in increased expression of ITGB1 mRNA] (PMID 24802026)
- Quercetin inhibits the reaction [the compound results in increased expression of ITGB1 mRNA] (PMID 24802026)
- Quercetin analog inhibits the reaction [the compound results in increased expression of MMP9 mRNA] (PMID 24802026)
- Quercetin analog inhibits the reaction [the compound results in increased expression of PTGES mRNA] (PMID 24802026)
- Quercetin inhibits the reaction [the compound results in increased expression of PTGES mRNA] (PMID 24802026)
- [the compound co-treated with 27-hydroxycholesterol co-treated with cholest-5-en-3 beta,7 alpha-diol] results in increased expression of PTGS2 protein (PMID 24802026)
- [the compound co-treated with 27-hydroxycholesterol co-treated with cholest-5-en-3 beta,7 alpha-diol] results in increased expression of TLR4 mRNA (PMID 24802026)
- Quercetin analog inhibits the reaction [[the compound co-treated with 27-hydroxycholesterol co-treated with cholest-5-en-3 beta,7 alpha-diol] results in increased expression of TLR4 mRNA] (PMID 24802026)
- Quercetin analog inhibits the reaction [the compound results in increased expression of TLR4 mRNA] (PMID 24802026)
- Quercetin inhibits the reaction [[the compound co-treated with 27-hydroxycholesterol co-treated with cholest-5-en-3 beta,7 alpha-diol] results in increased expression of TLR4 mRNA] (PMID 24802026)
- Quercetin inhibits the reaction [the compound results in increased expression of TLR4 mRNA] (PMID 24802026)

Effects on cell and tissue processes:
- Dizocilpine Maleate inhibits the reaction [[Sodium Glutamate results in decreased cholesterol homeostasis] which results in increased abundance of the compound], in Neural Stem Cells, Cell Line, Tumor (PMID 31981724)
- [Sodium Glutamate results in decreased cholesterol homeostasis] which results in increased abundance of the compound, in Neural Stem Cells, Cell Line, Tumor (PMID 31981724)
- [2-Hydroxypropyl-beta-cyclodextrin results in increased positive regulation of cholesterol efflux] which results in increased secretion of the compound, in Neural Stem Cells, Cell Line, Tumor (PMID 27756839)

Compound: 24-hydroxycholesterol (MeSH C044563)
